Pathway: glycerophospholipid metabolism
Organism: Pseudomonas syringae pv. tomato (strain ATCC BAA-871 / DC3000)

Class: Membrane lipid metabolism

Member: Glycerol-3-phosphate dehydrogenase [NAD(P)+], gene gpsA (PSPTO_2213), UniProt Q883Y4, EC 1.1.1.94
  dihydroxyacetone phosphate + NADH + H(+) => sn-glycerol 3-phosphate + NAD(+) [RHEA:11092]
  dihydroxyacetone phosphate + NADPH + H(+) => sn-glycerol 3-phosphate + NADP(+) [RHEA:11096]
  Location: Cytoplasm
  Function: Catalyzes the reduction of the glycolytic intermediate dihydroxyacetone phosphate (DHAP) to sn-glycerol 3-phosphate (G3P), the key precursor for phospholipid synthesis.
  Evidence for the pathway: by sequence model
